Enzyme: 8-amino-3,8-dideoxy-manno-octulosonate cytidylyltransferase
EC 2.7.7.90
Class: Transferases > Transferring phosphorus-containing groups > Nucleotidyltransferases
Systematic name: CTP:8-amino-3,8-dideoxy-alpha-D-manno-octulosonate cytidylyltransferase
Also called: kdsB (gene name, ambiguous)

[Reaction]
CTP + 8-amino-3,8-dideoxy-alpha-D-manno-octulosonate = diphosphate + CMP-8-amino-3,8-dideoxy-alpha-D-manno-octulosonate

[Reactions in KEGG]
CTP + 8-Amino-3,8-dideoxy-D-manno-octulosonate <=> Diphosphate + CMP-8-amino-3,8-dideoxy-beta-D-manno-octulosonate (R11396)

[Substrates]
CTP; 8-amino-3,8-dideoxy-alpha-D-manno-octulosonate

[Products]
diphosphate; CMP-8-amino-3,8-dideoxy-alpha-D-manno-octulosonate

[Comment]
The enzyme, characterized from the bacterium Shewanella oneidensis MR-1, acts on the 8-aminated from of 3-deoxy-alpha-D-manno-octulosonate (Kdo). cf. EC 2.7.7.38, 3-deoxy-manno-octulosonate cytidylyltransferase.

[History]
EC 2.7.7.90 created 2016

[References]
Gattis SG et al. The origin of 8-amino-3,8-dideoxy-D-manno-octulosonic acid (Kdo8N) in the lipopolysaccharide of Shewanella oneidensis. J Biol Chem 288:9216-25 (2013) PMID:23413030
